Cisconazole (USAN/INN)
KEGG drug D03526

Properties
Formula: C19H15F3N2OS
Exact mass: 376.0857
Mol weight: 376.3954

Efficacy
Antifungal, Ergosterol biosynthesis inhibitor

Targets
sterol 14alpha-demethylase

Pathways of the targets
Steroid biosynthesis

Interactions
Drug interaction

Class
Antifungal
DG01883  Imidazole antifungal

Classification
Antiinfectives > Antifungals > Ergosterol biosynthesis inhibitor > sterol 14alpha-demethylase inhibitor > Imidazoles > Cisconazole

Comment
Imidazole derivative
Chemical group:

Cross-references
CAS:
104456-79-3
PubChem:
LigandBox:
